Organism: Bacillus licheniformis DSM 13
Source: RegPrecise 3
Regulator type: RNA regulatory element
Size: 2 genes in 1 operons
Method: comparative genomics reconstruction; positions are relative to the first gene's start codon

Regulated operons:
Operon glyQ-glyS
  Element: TGATGTTGCGTTGAC... at -280 (score 88.6)
  glyQ (BLi02718): Glycyl-tRNA synthetase alpha chain (EC 6.1.1.14)
  glyS (BLi02717): Glycyl-tRNA synthetase beta chain (EC 6.1.1.14)

Regulon: T-box(Gly) regulon
Biological process: Amino acid metabolism
Effector: Gly-tRNA
Regulator family: RF00230
Regulog: T-box(Gly) - Bacillales
